CDC39 (SGD:S000000689)
GO-CAM causal activity model. Organism: Saccharomyces cerevisiae S288C.

Annotated activities:
- CDC39 has ATPase activator activity; input DHH1 [direct assay: PMID 27692063]
- CDC39 acts in negative regulation of cytoplasmic mRNA processing body assembly [direct assay: PMID 27692063]
- CDC39 acts in positive regulation of transcription elongation by RNA polymerase II [direct assay: PMID 21406554]
- CDC39 acts in regulation of cell cycle [mutant phenotype: PMID 2680756]
- CDC39 acts in transcription elongation by RNA polymerase II [mutant phenotype: PMID 11404327]
- CDC39 acts in pseudohyphal growth [mutant phenotype: PMID 9055077]
- CDC39 acts in nuclear-transcribed mRNA poly(A) tail shortening [direct assay: PMID 11889048]
- CDC39 acts in regulation of transcription by RNA polymerase II [physical interaction: PMID 10490603]
- CDC39 acts in nuclear-transcribed mRNA catabolic process, deadenylation-dependent decay [direct assay: PMID 11889048]
- CDC39 acts in response to pheromone triggering conjugation with cellular fusion [mutant phenotype: PMID 2099190]
Other statements:
- CDC39 (located in cytoplasm) [direct assay: PMID 11889048]
- CDC39 (located in nucleus) [direct assay: PMID 7926748]
- CDC39 (part of CCR4-NOT core complex) [physical interaction: PMID 10490603]